Pathway figure: Distribution of target proteins related to Chinese yam in the PI3K/Akt pathway
Paper: Exploring the effects and mechanisms of Chinese yam in treating osteoporosis using network pharmacology analysis and biological validation. Zhirong Huang, et al. Sci Rep. 2026;16(NA). PMC13172009, F4
Possible Homo sapiens genes, matched automatically to the figure's text: GRB2, MTOR, RHEB, TSC2, BRCA1, BCR, SYK, CD19, CD37, PTEN, RBL2, BAD, MYB, MDM2

Caption: Distribution of target proteins related to Chinese yam in the PI3K/Akt pathway. Red markers represent the potential target proteins
